MNXR171817: reaction in the MetaNetX namespace

Reaction: hexadecanoate (MNXM108) + H(+) (MNXM1) + 2-(5-oxopentanoyl)-sn-glycero-3-phosphocholine (MNXM748114) = 1-hexadecanoyl-2-(5-oxopentanoyl)-sn-glycero-3-phosphocholine (MNXM32945) + H2O (WATER)
Mass and charge balanced.
Compounds:
- hexadecanoate (MNXM108; chebi:7896), C16H31O2, charge -1, SMILES CCCCCCCCCCCCCCCC(=O)[O-]
- H(+) (MNXM1; mnx:PROTON), H, charge 1, SMILES [H+]
- 2-(5-oxopentanoyl)-sn-glycero-3-phosphocholine (MNXM748114; chebi:145782), C13H26NO8P, charge 0, SMILES C[N+](C)(C)CCOP(=O)([O-])OC[C@@H](CO)OC(=O)CCCC=O
- 1-hexadecanoyl-2-(5-oxopentanoyl)-sn-glycero-3-phosphocholine (MNXM32945; chebi:77890), C29H56NO9P, charge 0, SMILES CCCCCCCCCCCCCCCC(=O)OC[C@H](COP(=O)([O-])OCC[N+](C)(C)C)OC(=O)CCCC=O
- H2O (WATER; mnx:WATER), H2O, charge 0, SMILES [H]O[H]

The same reaction in each source database:
- Rhea 62484: 1-hexadecanoyl-2-(5-oxopentanoyl)-sn-glycero-3-phosphocholine + H2O = 2-(5-oxopentanoyl)-sn-glycero-3-phosphocholine + hexadecanoate + H(+)
